RNF139: pathway-derived functional interactions
Reactome functional interaction network. Organism: Homo sapiens.

- RNF139 acts on [catalysis] RPS27A, UBA52, UBB, UBC.
- RNF139 is functionally linked, without direction, to [same complex] DERL2, OS9, SEL1L.